N-acylmannosamine 1-dehydrogenase
EC 1.1.1.233
Class: Oxidoreductases > Acting on the CH-OH group of donors > With NAD+ or NADP+ as acceptor
Systematic name: N-acyl-D-mannosamine:NAD+ 1-oxidoreductase
Also called: N-acylmannosamine dehydrogenase; N-acetyl-D-mannosamine dehydrogenase; N-acyl-D-mannosamine dehydrogenase; N-acylmannosamine dehydrogenase

Reaction:
* N-acyl-D-mannosamine + NAD+ = N-acyl-D-mannosaminolactone + NADH + H+

Reactions in KEGG:
* N-Acyl-D-mannosamine + NAD+ <=> N-Acyl-D-mannosaminolactone + NADH + H+ (R02651)

Substrates:
* N-acyl-D-mannosamine; NAD+

Products:
* N-acyl-D-mannosaminolactone; NADH; H+

Comment:
* Acts on acetyl-D-mannosamine and glycolyl-D-mannosamine. Highly specific.

Orthologs:
* N-acylmannosamine 1-dehydrogenase (K29068)

History:
* EC 1.1.1.233 created 1992

References:
* Horiuchi T and Kurokawa T. Purification and properties of N-acyl-D-mannosamine dehydrogenase from Flavobacterium sp. 141-8. J Biochem (Tokyo) 104:466-71 (1988) PMID:3240988
